RECQL5 (RecQ protein-like 5)
Signalling relations curated in SPIKE. Organism: Homo sapiens.

Member of: RecQ-like helicases (family)
Upstream: MRN activates (+) RECQL5 by physical interaction [Zheng 2009, PMID 19270065]
Downstream: RECQL5 inhibits (-) RAD51 by physical interaction [Schwendener 2010, PMID 20348101]
Interacts with: DDX42 (IP) [PMID 16169070]; STAMBP (IP) [PMID 16169070]; CREB1 (IP) [PMID 16169070]; MED26 (Y2H) [PMID 17145710]; EEF1G (IP) [PMID 16169070]; ITGB3BP (IP) [PMID 16169070]; MED10 (Y2H) [PMID 17145710]; PLK1 (IP) [PMID 16169070]; MTSS1 (IP) [PMID 16169070]; MRN (IP) [PMID 19270065]; CUX1 (IP) [PMID 16169070]; ALDH7A1 (IP) [PMID 16169070]; MAPK8IP1 (IP) [PMID 16169070]; TIMP1 (IP) [PMID 16169070]